Terpenoid biosynthesis in Barnadesia spinosa (Spiny barnadesia)

Class: Secondary metabolite biosynthesis

Member: Germacrene A hydroxylase, gene GAO, UniProt D5JBX1, EC 1.14.14.95
  (+)-(R)-germacrene A + 3 reduced [NADPH--hemoprotein reductase] + 3 O2 => germacra-1(10),4,11(13)-trien-12-oate + 3 oxidized [NADPH--hemoprotein reductase] + 4 H2O + 4 H(+) [RHEA:30303] PMID:20351109
  Cofactors: heme
  Location: Endoplasmic reticulum membrane; Single-pass type II membrane protein
  Function: Involved in the biosynthesis of germacrene-derived sesquiterpene lactones (PubMed:20351109). Catalyzes three consecutive oxidations of germacrene A to produce germacrene A acid (PubMed:20351109). Could also catalyze the three-step oxidation of non-natural substrate amorphadiene to artemisinic acid (PubMed:20351109).
  Evidence for the pathway: curator inference (PMID:30468448)
